L-arabinose degradation I

Source: MetaCyc pathway diagram

Processes:
1. L-arabinopyranose <=> L-ribulose
   catalysed by: AraA (needs or is activated by Mn2+) (inhibited by L-arabinitol, D-ribitol)
2. ATP + L-ribulose => H+ + ADP + L-ribulose 5-phosphate
   catalysed by: AraB
3. L-ribulose 5-phosphate <=> D-xylulose 5-phosphate
   catalysed by: AraD; UlaF; SgbE

Identifier: ARABCAT-PWY
